tetrahydrobiopterin biosynthesis I

Organism: Homo sapiens
Source: HumanCyc 17.1

Identifier: PWY-5663
Pathway class: Tetrahydrobiopterin Biosynthesis
Evidence: computational, experimental
References: PMID 12003348

Summary:
General Background 5,6,7,8-tetrahydrobiopterin is a cofactor of several enzymes, including the aromatic amino acid hydroxylases tryptophan 5-hydroxylase 1, tyrosine hydroxylase, and phenylalanine 4-monooxygenase (which are essential for the formation of the neurotransmitters dopamine, (R)-noradrenaline, (R)-adrenaline and serotonin - see catecholamine biosynthesis), all three nitric-oxide synthases (NOS) eNOS, nNOS, and iNOS (see citrulline-nitric oxide cycle), and the enzyme glyceryl-ether monooxygenase. In addition, 5,6,7,8-tetrahydrobiopterin has been proposed to be involved in promotion of neurotransmitter release in the brain [PMID 1680529] and regulation of human melanogenesis [PMID 8128228]. Deffciency causes severe neurological disorders characterized by hyperphenylalaninaemia and monoamine neurotransmitter deffciency, and is also implicated in Parkinson's disease, Alzheimer's disease and depression ([PMID 11592814, 10727395]. 5,6,7,8-tetrahydrobiopterin is present in probably every cell or tissue. About This Pathway 5,6,7,8-tetrahydrobiopterin is formed de novo from GTP via a sequence of three enzymatic steps. The pathway involves two intermediates, 7,8-dihydroneopterin 3'-triphosphate and (6R)-6-pyruvoyl-5,6,7,8-tetrahydropterin, which have been isolated, although they are rather unstable. The three enzymes of the pathway, ENZRXN-14275, 6-pyruvoyl tetrahydrobiopterin synthase and sepiapterin reductase, are required and sufficient. the final outcome of the pathway is 6R-L-erythro-5,6,7,8-tetrahydrobiopterin in mammals.

Reactions in order:
1. H2O + GTP => 7,8-dihydroneopterin triphosphate + H+ + formate (EC 3.5.4.16; GTP-CYCLOHYDRO-I-RXN)
   enzyme: GTP cyclohydrolase 1, encoded by GCH1
   enzyme: GTP cyclohydrolase, encoded by GCH1; evidence: experimental, PMID 2500984, 8068008. Note: Maximal activity for the recombinant enzyme was measured at 292 nmol/min/mg protein by formation of dihydroneopterin [PMID 8068008]. The enzyme uses GTP as a sole substrate [PMID 2500984]. Four classes of GTP cyclohydrolases are currrently known: GTP cyclohydrolase I converts GTP to 7,8-dihydroneopterin 3'-triphosphate, the first step in the biosynthesis of folate. GTP cyclohydrolase II converts GTP to 2,5-diamino-6-(5-phospho-D-ribosylamino)pyrimidin-4(3H)-one, the first step in the bacterial and eukaryotic pathways for flavin biosynthesis. GTP cyclohydrolase III converts GTP to 2-amino-5-formylamino-6-(5-phospho-D-ribosylamino)pyrimidin-4(3H)-one, the first step in the archaeal pathways for flavin biosynthesis. GTP cyclohydrolase IV converts GTP to 7,8-dihydroneopterin 2',3'-cyclic phosphate, an early intermediate to pterins in archaea. About This Enzyme GTP cyclohydrolase I catalyzes the first and rate-limiting step of tetrahydrobiopterin biosynthesis. The human enzyme has been purified 1,700-fold and 13,000 fold, respectively [PMID 2500984, 2463916]. The purified enzyme had apparent molecular mass of 453 and 440 kDa, respectively, and a subunit size of about 50 kDa, as estimated from SDS/PAGE. Thus, it was assumed to be a homooctamer [PMID 2463916]. It should be noted that the subunit molecular weight predicted from sequence is only about 27 kDa. The G-10204 gene encoding the human enzyme has been cloned and expressed in E. coli [PMID 8068008]. The Recombinant enzyme showed sigmoidal substrate kinetics and maximum activity at 60 °C.
2. 7,8-dihydroneopterin triphosphate => 6-pyruvoyl tetrahydropterin + H+ + PPPi (EC 4.2.3.12; 4.2.3.12-RXN)
   enzyme: 6-pyruvoyl tetrahydrobiopterin synthase, encoded by PTS; activated by Mg2+ (allosteric), Zn2+ (allosteric); evidence: experimental, PMID 3536512, 8307017, 8216273. Note: Vmax of the purified recombinant protein was 0.84 μmol/min/mg protein [PMID 8216273]. Activity of the native purified enzyme was 8-fold lower. 6-pyruvoyl tetrahydrobiopterin synthase, which catalyzes the conversion of 7,8-dihydroneopterin 3'-triphosphate to (6R)-6-pyruvoyl-5,6,7,8-tetrahydropterin, was purified approximately 140,000-fold to apparent homogeneity from human liver [PMID 3536512]. In addition, the G-10203 gene encoding the enzyme has been cloned from two cDNA libraries and expressed in E. coli, and the recombinant proteins were purified [PMID 8216273, 8307017]. Cross-linking experiments and analysis by gel electrophoresis of the recombinant enzyme suggest that the native form is a homohexamer of 98 kDa composed of two trimeric subunits [PMID 8307017]. This structure was confirmed when the crystal structure was solved at 2.3 Å [PMID 8137809]. A transition metal binding site formed by three histidine residues in each subunit was shown to bind Zn2+ [PMID 7563095].
   enzyme: 6-pyruvoyl tetrahydrobiopterin synthase, encoded by PTS
3. 6-pyruvoyl tetrahydropterin + 2 H+ + 2 NADPH => L-erythro-5,6,7,8-tetrahydrobiopterin + 2 NADP+ (EC 1.1.1.153; RXN-8853)
   enzyme: SIMILAR TO SEPIAPTERIN REDUCTASE, gene not recorded
   enzyme: 5,6,7,8-tetrahydropterin:NADP+ 2'-oxidoreductase, encoded by SPR; evidence: experimental, PMID 8304110. Note: sepiapterin reductase catalyzes several reactions involved in the biosynthesis of 5,6,7,8-tetrahydrobiopterin. It catalyzes the third step in the de novo biosynthetic pathway of tetrahydrobiopterin by a two step reduction of (6R)-6-pyruvoyl-5,6,7,8-tetrahydropterin to 5,6,7,8-tetrahydrobiopterin. It also catalyzes the reduction of 6-lactoyl-5,6,7,8-tetrahydropterin to the same product in a single step, and the reduction of sepiapterin to a 7,8-dihydrobiopterin. A full-length cDNA clone for the G-10205 gene was isolated from a human liver cDNA library [PMID 1883349]. The human enzyme was purified and characterized from human placenta [PMID 8304110]. The protein was found to be a dimer of 28 kDa subunits, similar to the rat enzyme. The activity of the pure enzyme was estimated to be about 1 μmol/min/mg. The mouse enzyme has been purified and its structure solved at 1.25 Å [PMID 9405351].
   enzyme: Sepiapterin reductase, encoded by SPR

Genes (3): GCH1, PTS, SPR
